CIITA (class II major histocompatibility complex transactivator)
Homo sapiens, PhosphoSitePlus regulatory sites

Protein type: DNA-binding; EC 2.7.11.1; KINASE; Protein kinase, Ser/Thr (non-receptor); Transcription, coactivator/corepressor
UniProt: P33076

Modified sites with a known effect (9):
- K141 acetylation: MPAEVGQkSQKRPFP | function: intracellular localization | process: transcription, induced | note: nuclear localization | PMID 11046145
- K144 acetylation: EVGQKSQkRPFPEEL | function: intracellular localization | process: transcription, induced | note: nuclear localization | PMID 11046145
- S280 phosphorylation: TVHGLPTsPDRPGST | function: protein degradation; protein stabilization; molecular association, regulation; ubiquitination; intracellular localization | process: transcription, induced | protein binding: CCNT1 (induced) | note: MHC II transcription, global ubiquitination levels, CIITA nuclear mobilization | PMID 17095509; 26181363
- S286 phosphorylation: TSPDRPGsTSPFAPS | function: intracellular localization | process: transcription, altered | PMID 15210796
- S288 phosphorylation: PDRPGSTsPFAPSAT | function: molecular association, regulation; intracellular localization; activity, inhibited | process: transcription, altered | protein binding: Exportin-1 (induced) | PMID 15210796; 18245089
- S293 phosphorylation: STSPFAPsATDLPSM | function: intracellular localization | process: transcription, altered | PMID 15210796
- S373 phosphorylation: VQARLERsSSKSLER | function: molecular association, regulation; activity, inhibited | process: transcription, inhibited | protein binding: SIN3B (induced) | PMID 17991736
- S834 phosphorylation: QELPGRLsFLGTRLT | process: transcription, altered | PMID 11416140
- S1050 phosphorylation: AASLLRLsLYNNCIC | domain LRR_6 | process: transcription, altered | PMID 11416140
